Organism: Bradyrhizobium diazoefficiens USDA 110
Source: CollecTF

Repressed targets (2):
- bll0768: site GTTGCGAGAAACTTGCATCTGCATCTA at NC_004463.1:823416-823442, ChIP-PCR, DNAse footprinting, In-vitro transcription, qRT-PCR [RNA], PMID 20573962
- bll5044: site GCCAGATGCAGTTGCAAATGAGTTGCAATAAGCTT at NC_004463.1:5595038-5595072, DNAse footprinting, EMSA, qPCR [quantitative real-time], Site directed mutagenesis, PMID 19298371

Regulon: Fur regulon
Regulator gene: H7C6Q1, Fur family transcriptional regulator
